Caption: The carotenoid synthesis and metabolic pathway of A. viennensis
Paper: Molecular basis governing diapause and pigmentation in the hawthorn spider mite, Amphitetranychus viennensis. Jing Yang, et al. BMC Biol. 2025;23(NA). PMC12135272, F5
Pathway figure: Carotenoid synthesis and metabolic pathway of A
